Protopanaxatriol (cpd31295) in ModelSEED biochemistry

formula C30H52O4, charge 0, mass 476.3866; SMILES CC(C)=CCCC(C)(O)[C@H]1CC[C@]2(C)[C@@H]1[C@H](O)C[C@@H]1[C@@]3(C)CC[C@H](O)C(C)(C)[C@@H]3[C@@H](O)C[C@]12C; InChIKey SHCBCKBYTHZQGZ-CJPZEJHVSA-N

Synonyms: (3beta,6alpha,12beta)-dammar-24-ene-3,6,12,20-tetrol; Dammar-24-ene-3beta,6alpha,12beta,20-tetrol; protopanaxatriol-type ginsenoside aglycone

KEGG C20716; MetaCyc CPD-15447

Formed in:
- NADPH + O2 + H+ + Protopanaxadiol => H2O + NADP + Protopanaxatriol (rxn40346, EC 1.14.13.184)
- 2 H2O + Ginsenoside Rf => 2 D-Glucose + Protopanaxatriol (rxn42748)
- O2 + Reduced flavin + Protopanaxadiol <=> H2O + H+ + Flavin + Protopanaxatriol (rxn43830, EC 1.14.14.121)
- 2 H2O + ginsenoside Rg2 => D-Glucose + L-Rhamnose + Protopanaxatriol (rxn44670)
- H2O + ginsenoside Rh1 => D-Glucose + Protopanaxatriol (rxn46183)
Consumed in:
- UDP-glucose + Protopanaxatriol <=> UDP + H+ + ginsenoside Rh1 (rxn40497, EC 2.4.1.dw)
- UDP-glucose + Protopanaxatriol <=> UDP + H+ + Ginsenoside F1 (rxn41204, EC 2.4.1.ds)